MNXR178944: TRANS-RXNAVI-26524.ce.brachyexp.RHAMNOSE_RHAMNOSE

Reaction: PMF (MNXM01) [side 1] + alpha-L-rhamnose (MNXM3536) [side 1] = PMF (MNXM01) [side 2] + alpha-L-rhamnose (MNXM3536) [side 2]
Mass and charge balanced. Transport between compartments.
Compounds:
- PMF (MNXM01; mnx:PMF), H, charge 1, SMILES [H+]
- alpha-L-rhamnose (MNXM3536; chebi:27907), C6H12O5, charge 0, SMILES C[C@@H]1O[C@@H](O)[C@H](O)[C@H](O)[C@H]1O

The same reaction in each source database:
- ModelSEED rxn29662 (TRANS-RXNAVI-26524.ce.brachyexp.RHAMNOSE_RHAMNOSE): H+ [outside] + alpha-L-Rhamnose [outside] = H+ [inside] + alpha-L-Rhamnose [inside]
